A KEGG organism pathway
Organism: Homo sapiens (human) (Eukaryotes > Animals > Mammals > Primates)

[Reactions]
Phenylpyruvate <=> L-Phenylalanine. L-Phenylalanine + 2-Oxoglutarate <=> Phenylpyruvate + L-Glutamate (R00694, EC 2.6.1.1, 2.6.1.5). Catalysed by tyrosine aminotransferase: TAT (6898); aspartate aminotransferase, cytoplasmic: GOT1L1 (137362), GOT1 (2805); aspartate aminotransferase, mitochondrial: GOT2 (2806).
Phenylpyruvate => 2-Hydroxyphenylacetate. Phenylpyruvate + Oxygen <=> 2-Hydroxyphenylacetate + CO2 (R01372, EC 1.13.11.27). Catalysed by 4-hydroxyphenylpyruvate dioxygenase: HPD (3242).
Phenylacetaldehyde <=> Phenylacetic acid. Phenylacetaldehyde + NAD+ + H2O <=> Phenylacetic acid + NADH + H+ (R02536, EC 1.2.1.5). Catalysed by aldehyde dehydrogenase (NAD(P)+): ALDH3A1 (218), ALDH3B1 (221), ALDH3B2 (222).
Phenylacetaldehyde <=> Phenylacetic acid. Phenylacetaldehyde + NADP+ + H2O <=> Phenylacetic acid + NADPH + H+ (R02537, EC 1.2.1.5). Catalysed by aldehyde dehydrogenase (NAD(P)+): ALDH3A1, ALDH3B1, ALDH3B2.
Phenylpyruvate <=> 2-Hydroxy-3-phenylpropenoate (R01378, EC 5.3.2.1). Catalysed by phenylpyruvate tautomerase: MIF (4282).
L-Phenylalanine => Phenylpyruvate. L-Phenylalanine + H2O + Oxygen <=> Phenylpyruvate + Ammonia + Hydrogen peroxide (R00689, EC 1.4.3.2). Catalysed by L-amino-acid oxidase: IL4I1 (259307).
L-Phenylalanine => Phenethylamine. L-Phenylalanine <=> Phenethylamine + CO2 (R00699, EC 4.1.1.28). Catalysed by aromatic-L-amino-acid/L-tryptophan decarboxylase: DDC (1644).
Phenethylamine <=> Phenylacetaldehyde. Phenethylamine + Oxygen + H2O <=> Phenylacetaldehyde + Ammonia + Hydrogen peroxide (R02613, EC 1.4.3.21, 1.4.3.4). Catalysed by monoamine oxidase: MAOA (4128), MAOB (4129); primary-amine oxidase: AOC2 (314), AOC3 (8639).
L-Phenylalanine => L-Tyrosine. Tetrahydrobiopterin + L-Phenylalanine + Oxygen <=> Dihydrobiopterin + L-Tyrosine + H2O (R01795, EC 1.14.16.1). Catalysed by phenylalanine-4-hydroxylase: PAH (5053).

[Compounds on the reference map, across all species]
Pyruvate; Acetyl-CoA; Succinate; L-Phenylalanine; L-Tyrosine; Acetaldehyde; Succinyl-CoA; Fumarate; Phenylpyruvate; trans-Cinnamate; Benzoyl-CoA; Phenylacetyl-CoA; 2-Hydroxy-2,4-pentadienoate; Phenylacetaldehyde; 4-Hydroxyphenylacetate; 3-(2-Hydroxyphenyl)propanoate; trans-2-Hydroxycinnamate; alpha-Oxo-benzeneacetic acid; 3-Oxoadipyl-CoA; D-Phenylalanine; 2-Phenylacetamide; 2-Hydroxy-3-phenylpropenoate; N-Acetyl-L-phenylalanine; 4-Hydroxy-2-oxopentanoate; 3-(2,3-Dihydroxyphenyl)propanoate; Phenylacetylglutamine; 2-Hydroxy-6-oxonona-2,4-diene-1,9-dioate; Phenethylamine; 3-Hydroxyphenylacetate; Phenylacetylglycine; Phenyllactate; Phenylpropanoate; 2-Hydroxyphenylacetate; Phenylethyl alcohol; 2,6-Dihydroxyphenylacetate; Phenylacetic acid; 3-(3-Hydroxyphenyl)propanoic acid; cis-3-(Carboxy-ethyl)-3,5-cyclo-hexadiene-1,2-diol; trans-3-Hydroxycinnamate; cis-3-(3-Carboxyethenyl)-3,5-cyclohexadiene-1,2-diol; trans-2,3-Dihydroxycinnamate; 2-Hydroxy-6-ketononatrienedioate; 5-Carboxy-2-pentenoyl-CoA; (3S)-3-Hydroxyadipyl-CoA; Phenylglyoxylyl-CoA; 3-Oxo-5,6-dehydrosuberyl-CoA; 3-Oxo-5,6-dehydrosuberyl-CoA semialdehyde; 2-Oxepin-2(3H)-ylideneacetyl-CoA; 2-(1,2-Epoxy-1,2-dihydrophenyl)acetyl-CoA; Polyporic acid

This pathway is Phenylalanine metabolism - Homo sapiens (human).
KEGG pathway hsa00360
Class: Metabolism > Amino acid metabolism

[Drugs]
Phenelzine sulfate (USP); Tranylcypromine sulfate (USP); Safrazine hydrochloride (JAN); Toloxatone (INN); Brofaromine (INN); Moclobemide (USAN/INN); Befloxatone (INN); Iproniazid (INN); Isocarboxazid (INN); Clorgiline (INN); Caroxazone (USAN/INN); Nitisinone (JAN/USAN/INN); Nialamide (INN); Iproclozide (INN); Iproniazid phosphate; Phenelzine (BAN); Pirlindole (INN); Pirlindole hydrochloride; Tranylcypromine (INN); Pegvaliase (INN)

[Related pathways]
Glycolysis / Gluconeogenesis; Citrate cycle (TCA cycle); Tyrosine metabolism; Phenylalanine, tyrosine and tryptophan biosynthesis

[References]
Nishizuka Y et al. [Cellular Functions and Metabolic Maps] (In Japanese) Tokyo Kagaku Dojin (1997)
Arai H et al. Genetic organization and characteristics of the 3-(3-hydroxyphenyl)propionic acid degradation pathway of Comamonas testosteroni TA441. Microbiology 145 ( Pt 10):2813-20 (1999) doi:10.1099/00221287-145-10-2813
Diaz E et al. Characterization of the hca cluster encoding the dioxygenolytic pathway for initial catabolism of 3-phenylpropionic acid in Escherichia coli K-12. J Bacteriol 180:2915-23 (1998) PMID:9603882
Ferrandez A et al. Genetic characterization and expression in heterologous hosts of the 3-(3-hydroxyphenyl)propionate catabolic pathway of Escherichia coli K-12. J Bacteriol 179:2573-81 (1997) PMID:9098055
Hwang JY et al. Simultaneous synthesis of 2-phenylethanol and L-homophenylalanine using aromatic transaminase with yeast Ehrlich pathway. Biotechnol Bioeng 102:1323-9 (2009) doi:10.1002/bit.22178
Teufel R et al. Bacterial phenylalanine and phenylacetate catabolic pathway revealed. Proc Natl Acad Sci U S A 107:14390-5 (2010) doi:10.1073/pnas.1005399107
